MNXR184172: reaction in the MetaNetX namespace

Reaction: a (4-alkanoyl-5-oxo-2,5-dihydrofuran-3-yl)methyl phosphate + H2O = a 2-oxo-3-(phosphooxy)propyl 3-oxoalkanoate
Not balanced or not checked.
Compounds:
- a (4-alkanoyl-5-oxo-2,5-dihydrofuran-3-yl)methyl phosphate (MNXM742214; chebi:138603), C6H4O7P*, charge -2, SMILES [*]C(=O)C1=C(COP(=O)([O-])[O-])COC1=O
- H2O (WATER; mnx:WATER), H2O, charge 0, SMILES [H]O[H]
- a 2-oxo-3-(phosphooxy)propyl 3-oxoalkanoate (MNXM743809; metacycM:CPD-19941), C7H8O8P*, charge -2, SMILES [*]CC(=O)CC(=O)OCC(=O)COP(=O)([O-])[O-]

The same reaction in each source database:
- MetaCyc RXN-18653: a 2-oxo-3-(phosphooxy)propyl 3-oxoalkanoate => a (4-alkanoyl-5-oxo-2H-furan-3-yl)methyl phosphate + H2O
- ModelSEED rxn41664: CPD-19941 = H2O + CPD-19943
